Protein lipoylation via endogenous pathway in Rickettsia africae (strain ESF-5)

Class: Protein modification

Sub-pathway: protein N(6)-(lipoyl)lysine from octanoyl-[acyl-carrier-protein]
Step 1 of 2: Octanoyltransferase, gene lipB (RAF_ORF1243), UniProt C3PM18, EC 2.3.1.181
  octanoyl-[ACP] + L-lysyl-[protein] = N(6)-octanoyl-L-lysyl-[protein] + holo-[ACP] + H(+) [RHEA:17665]
  Location: Cytoplasm
  Evidence for the pathway: by sequence model
Step 2 of 2: Lipoyl synthase, gene lipA (RAF_ORF1043), UniProt C3PLL8, EC 2.8.1.8
  [[Fe-S] cluster scaffold protein carrying a second [4Fe-4S](2+) cluster] + N(6)-octanoyl-L-lysyl-[protein] + 2 oxidized [2Fe-2S]-[ferredoxin] + 2 S-adenosyl-L-methionine + 4 H(+) = [[Fe-S] cluster scaffold protein] + N(6)-[(R)-dihydrolipoyl]-L-lysyl-[protein] + 4 Fe(3+) + 2 hydrogen sulfide + 2 5'-deoxyadenosine + 2 L-methionine + 2 reduced [2Fe-2S]-[ferredoxin] [RHEA:16585]
  Cofactors: [4Fe-4S] cluster
  Location: Cytoplasm
  Evidence for the pathway: by sequence model
